Caption: Xylose degradation in Leishmania. The figure shows a possible xylose degradation pathway in Leishmania. Enzymes shown in black are predicted as being present, the genes for enzymes shown in blue are predicted as being present and as being HGTs and the enzymes shown in grey are not predicted as being present. PRPP, 5-Phospho-alpha-D-ribose 1-diphosphate.
Paper: The transferome of metabolic genes explored: analysis of the horizontal transfer of enzyme encoding genes in unicellular eukaryotes. John W Whitaker, et al. Genome Biol. 2009;10(4):R36-R36. PMC2688927, F2
Pathway figure: Xylose degradation in Leishmania
